A drug group

This drug group is Inosine.
KEGG drug group DG00407

Members
D00054  Inosine (JAN/INN)
D01995  Inosine pranobex (JAN)  <JP>

Comment
ATC code: D06BB05 G01AX02 S01XA10
